MBD1 (methyl-CpG binding domain protein 1)
Signalling relations curated in SPIKE. Organism: Homo sapiens.

Member of: MBD (family)
Upstream: ATM regulates (effect not stated) MBD1 by phosphorylation [Matsuoka 2007, PMID 17525332]
Upstream: MPG activates (+) MBD1 by physical interaction [Kovtun 2007, PMID 17129768]
Downstream: MBD1 activates (+) SETDB1 by physical interaction [Sarraf 2004, PMID 15327775]
Interacts with: CBX5 (IP) [PMID 12711603, 16713569]; SUV39H1 (IP) [PMID 12711603, 16713569]; CHAF1A (IP) [PMID 15327775, 16713569, 17066076]; ATF7IP (IP) [PMID 15691849, 16713569]; HDAC2 (Y2H) [PMID 17145710]; SUMO1 (IP) [PMID 17066076]; PIAS1 (IP) [PMID 17066076]; metCpGs (CHIP) [PMID 17634428]; HDAC3 (Y2H) [PMID 16432238, 17145710]; PIAS3 (Y2H) [PMID 17066076]; ATF7IP2 (CHIP) [PMID 15691849]; RARA (Y2H) [PMID 16432238, 17145710]; HDAC1 (Y2H) [PMID 12711603, 17145710]; HIPK3 (IP) [PMID 16713569]; SMAD3 (IP) [PMID 16713569]; SMAD5 (IP) [PMID 16713569]; SMAD7 (IP) [PMID 16713569]; SMAD9 (IP) [PMID 16713569]; SMAD1 (IP) [PMID 16713569]; SETDB1 (Y2H) [PMID 15327775, 17066076]